rab8b (ZFIN:ZDB-GENE-070620-16)
GO-CAM causal activity model. Organism: Danio rerio.

Annotated activities:
- rab8b acts causally upstream of or within regulation of canonical Wnt signaling pathway [PMID 24035388]